Organism: Bacillus cereus (strain 03BB102)

Member: Phosphatidylglycerol--prolipoprotein diacylglyceryl transferase, gene lgt (BCA_5290), UniProt C1EZE3, EC 2.5.1.145
  L-cysteinyl-[prolipoprotein] + a 1,2-diacyl-sn-glycero-3-phospho-(1'-sn-glycerol) = an S-1,2-diacyl-sn-glyceryl-L-cysteinyl-[prolipoprotein] + sn-glycerol 1-phosphate + H(+) [RHEA:56712]
  Location: Cell membrane; Multi-pass membrane protein
  Evidence for the pathway: by sequence model

Pathway: lipoprotein biosynthesis (diacylglyceryl transfer) (protein modification) in Bacillus cereus (strain 03BB102).
